Anthocyanidin 3-O-beta-D-sambubioside (cpd31117) in ModelSEED biochemistry

formula C26H26O14R2, charge 0, mass 0.0; SMILES *c1cc(-c2[o+]c3cc(O)cc([O-])c3cc2O[C@@H]2O[C@H](CO)[C@@H](O)[C@H](O)[C@H]2O[C@@H]2OC[C@@H](O)[C@H](O)[C@H]2O)cc(*)c1O

KEGG C20467

Formed in:
- UDP-xylose + Anthocyanidin 3-O-beta-D-glucoside <=> UDP + H+ + Anthocyanidin 3-O-beta-D-sambubioside (rxn40105, EC 2.4.2.51)
Consumed in:
- UDP-glucose + Anthocyanidin 3-O-beta-D-sambubioside <=> UDP + H+ + Anthocyanidin 5-O-beta-D-glucoside 3-O-beta-D-sambubioside (rxn40114, EC 2.4.1.295)